# 2,4-Dihydroxylamino-6-nitrotoluene <=> 2-Amino-5-hydroxyl-4-hydroxylamino-6-nitrotoluene
KEGG reaction R08048

Equation:
2,4-Dihydroxylamino-6-nitrotoluene <=> 2-Amino-5-hydroxyl-4-hydroxylamino-6-nitrotoluene

Compounds:
- 2,4-Dihydroxylamino-6-nitrotoluene (C16402, C7H9N3O4)
- 2-Amino-5-hydroxyl-4-hydroxylamino-6-nitrotoluene (C16414, C7H9N3O4)

Substrate-product pairs:
- 2,4-Dihydroxylamino-6-nitrotoluene / 2-Amino-5-hydroxyl-4-hydroxylamino-6-nitrotoluene (RC02114)

Pathways:
- Nitrotoluene degradation (map00633)

Comment:
- enzyme not yet characterized
